TPO (Homo sapiens): relations recorded in KEGG
Pathway Commons derived these pairs by rule from the database's reactions. Any PMIDs belong to those reactions, and may not test the pair.

TPO catalyses a step that follows the step catalysed by AOC1 [PMID 67547, 1722671, 8144586, 19764817]; CAT; DDO; SUOX [PMID 956383].